MNXR180457: Aspartate Kinase

Reaction: aspartic acid + ATP = ADP + Aspartyl-4-phosphate
Not balanced or not checked.
EC numbers: 2.7.2.4 (aspartate kinase)

The same reaction in each source database:
- ModelSEED rxn33955 (Aspartate Kinase; JM_Cre_288): ATP + Aspartate = ADP + Aspartyl-4-phosphate
